Pathway figure: CAMP pathway in Treg and its regulation by IFNA
Paper: The cAMP Pathway as Therapeutic Target in Autoimmune and Inflammatory Diseases. Verena Katharina Raker, et al. Front Immunol. 2016;7:123. PMC4814577, Figure 3
Text mining of the figure suggests these Homo sapiens genes: PDE4C, IFNAR1, PDE4D, RASA1, MAPK3, IFNAR2, PDE4B, TRG, MAPK1, IFNA1, PDE4A, TRB, TRD, TRA

Caption: The cAMP pathway in Treg and its regulation by IFN-α. Signaling via the T cell receptor (TCR) leads to an activation of adenylate cyclases, resulting in high cAMP levels in regulatory T cells (Treg). cAMP can be transferred via gap junctions into conventional T cells (Tcon), thereby mediating the suppressive activity of Treg (A). Phosphodiesterase 4 (PDE4), which can be activated by MAP kinase ERK-related pathways, reduces cAMP amounts in Treg by enzymatic cleavage, impairing the regulatory activity of Treg (B). IFN-α abolishes the suppressive function of Treg by cAMP reduction, restoring the Tcon activation. Inhibition of the ERK or PDE4 pathway, respectively, results in a renewed suppressive capacity of IFN-α treated Treg (C).
